Organism: Thermodesulfovibrio yellowstonii (strain ATCC 51303 / DSM 11347 / YP87)

Sub-pathway: L-methionine from S-methyl-5-thio-alpha-D-ribose 1-phosphate
Step 1 of 6: Methylthioribose-1-phosphate isomerase, gene mtnA (THEYE_A1501), UniProt B5YGA0, EC 5.3.1.23
  5-(methylsulfanyl)-alpha-D-ribose 1-phosphate = 5-(methylsulfanyl)-D-ribulose 1-phosphate [RHEA:19989]
  Evidence for the pathway: by sequence model

Pathway: L-methionine biosynthesis via salvage pathway (amino-acid biosynthesis) in Thermodesulfovibrio yellowstonii (strain ATCC 51303 / DSM 11347 / YP87).
